Pathway figure: RNAseq Analysis of the Parasitic Nematode Strongyloides stercoralis Reveals Divergent Regulation of Canonical Dauer Pathways
Paper: RNAseq Analysis of the Parasitic Nematode Strongyloides stercoralis Reveals Divergent Regulation of Canonical Dauer Pathways. Jonathan D. Stoltzfus, et al. PLoS Negl Trop Dis. 2012 Oct;6(10):e1854. PMC3493385, F2
Candidate Homo sapiens genes, from OCR of the figure and alias matching: IGF1, IST1, PDP1, PTEN, PDK1, AKT1, AKT2, SKI, SGK1, ADA, NCR1, NCR2

Caption: Four developmental pathways regulate C. elegans dauer entry and exit: a cyclic guanosine monophosphate (GMP) signaling pathway, an insulin/insulin-like growth factor 1 (IGF-1) -like signaling pathway, a dauer transforming growth factor β (TGFβ) pathway, and a nuclear hormone receptor (DAF-12) regulated by a class of steroid ligands known as dafachronic acids (DAs). This simplified model depicts the four pathways under conditions favoring reproductive development and repression of dauer arrest. Proteins in light green are “active,” while proteins in dark red are “inactive.” Black circles represent phosphorylation sites and diamond-shaped boxes represent phosphatases. Green arrows represent either increases in metabolite concentration or increases in gene transcription. Solid black lines represent well-established pathways, while dashed lines represent putative pathways. Adapted from , , , .
